3-hydroxy-2-oxopropyl 7-methyl-3-oxooctanoate (cpd34837) in ModelSEED biochemistry

formula C12H20O5, charge 0, mass 244.287; SMILES CC(C)CCCC(=O)CC(=O)OCC(=O)CO; InChIKey NCSDSLHJPVQFTO-UHFFFAOYSA-N

MetaCyc CPD-19938

Formed in:
- H2O + 2-oxo-3-(phosphooxy)propyl 7-methyl-3-oxooctanoate => Phosphate + 3-hydroxy-2-oxopropyl 7-methyl-3-oxooctanoate (rxn44487)
Consumed in:
- 3-hydroxy-2-oxopropyl 7-methyl-3-oxooctanoate => H2O + 4-(hydroxymethyl)-3-(5-methylhexanoyl)-5H-furan-2-one (rxn45665)